Reaction: gamma-glutamyl-beta-cyanoalanine [side 1] = gamma-glutamyl-beta-cyanoalanine [side 2]
Mass and charge balanced. Transport between compartments.

The same reaction in each source database:
- BiGG: Gamma-Glutamyl-beta-cyanoalanine [model boundary] = Gamma-Glutamyl-beta-cyanoalanine [extracellular]

Names: Exchange of gamma-Glutamyl-beta-cyanoalanine

Source identifiers: BiGG EX_HC01577_e
MetaNetX MNXR142891
